Modified nucleosides derived from tRNA as urinary cancer markers
Homo sapiens pathway, WikiPathways WP4485
Classified as: cancer pathway; cancer; disease pathway; tRNA decay pathway

Modified nucleosides which are primarily derived from tRNA are urinary biomarkers for various types of cancer, such as breast, colon, liver and lung cancer. This pathway provides an overview of these biomarkers, linked to literature and (if know) the mode of modification.

Steps of the pathway:
- Inosine => 1-methylinosine
- Inosine -> tRNA
- Uridine => 3-methyluridine
- Uridine => Pseudouridine
- Uridine -> tRNA
- Cytidine => (N)4-acetylcytidine
- Cytidine -> tRNA
- Adenosine => 5'-methylthioadenosine
- Adenosine => N6-methyladenosine
- Adenosine => 1-methyl- adenosine
- Adenosine -> tRNA
- Adenosine => N6-succinyladenosine
- Adenosine => N6-threonylcarbomoyladenosine
- Guanosine -> tRNA
- Guanosine => N2,N2,7-trimethylguanosine
- Guanosine => 7-methylguanosine
- Guanosine => 2-methylguanosine
- Guanosine => 8-hydroxy- 2'-deoxyguanosine
- Guanosine => 1-methylguanosine
- Guanosine => N2-N2-dimethyl- guanosine

Also drawn, without a connecting line: 2-pyridone- 5-carboxamide- N1-ribofuranoside

Small molecules: 3-methyluridine, 2-methylguanosine, N6-threonylcarbomoyladenosine, Uridine, N2,N2,7-trimethylguanosine, (N)4-acetylcytidine, N6-methyladenosine, Guanosine, Inosine, 7-methylguanosine, N6-succinyladenosine, Pseudouridine, 2-pyridone- 5-carboxamide- N1-ribofuranoside, 1-methylinosine, Cytidine, 1-methylguanosine, N2-N2-dimethyl- guanosine, Adenosine, 1-methyl- adenosine, 8-hydroxy- 2'-deoxyguanosine, 5'-methylthioadenosine

Notes on components:
- 3-methyluridine: Breast cancer marker
- 2-methylguanosine: Breast cancer marker
- N6-threonylcarbomoyladenosine: Breast cancer marker
- N2,N2,7-trimethylguanosine: Breast cancer marker
- (N)4-acetylcytidine: Breast cancer marker
- N6-methyladenosine: Breast cancer marker
- Inosine: Hepatocellular carcinoma (HCC) marker
- 7-methylguanosine: Breast cancer marker
- N6-succinyladenosine: Breast cancer marker
- Pseudouridine: Breast cancer marker
- 2-pyridone- 5-carboxamide- N1-ribofuranoside: Couldn't be connected to main nucleoside in tRNA
- 1-methylinosine: Breast cancer marker
- Cytidine: Hepatocellular carcinoma (HCC) marker
- 1-methylguanosine: Breast cancer marker
- N2-N2-dimethyl- guanosine: Breast cancer marker
- Adenosine: Breast cancer marker
- Adenosine: Hepatocellular carcinoma (HCC) marker
- 1-methyl- adenosine: Breast cancer marker
- 5'-methylthioadenosine: Breast cancer marker
Literature for components:
- 3-methyluridine: PMID 18484357
- 2-methylguanosine: PMID 18484357, 15607313
- N6-threonylcarbomoyladenosine: PMID 18484357
- N2,N2,7-trimethylguanosine: PMID 18484357
- (N)4-acetylcytidine: PMID 18484357
- N6-methyladenosine: PMID 18484357
- Inosine: PMID 19399767
- 7-methylguanosine: PMID 18484357
- N6-succinyladenosine: PMID 18484357
- Pseudouridine: PMID 7865238, 18484357, 7508341
- 1-methylinosine: PMID 18484357
- Cytidine: PMID 19399767
- 1-methylguanosine: PMID 18484357
- N2-N2-dimethyl- guanosine: PMID 19186175, 18484357, 7508341
- Adenosine: PMID 18484357, 19399767
- 1-methyl- adenosine: PMID 19186175
- 5'-methylthioadenosine: PMID 18484357
References:
- Nakano K et al. . PMID 7508341
- Zheng YF et al. (2005) Clinical significance and prognostic value of urinary nucleosides in breast cancer patients. Clin Biochem. PMID 15607313
- Jeng LB et al. (2009) Analysis of urinary nucleosides as helper tumor markers in hepatocellular carcinoma diagnosis. Rapid Commun Mass Spectrom. PMID 19399767
- Rasmuson T et al. (1995) Urinary excretion of pseudouridine and prognosis of patients with malignant lymphoma. Acta Oncol. PMID 7865238
- L.A.Agrofoglio et al. (2014) Detection of urinary modified nucleosides by a bulk acoustic wave MIP sensor - Results and future work https://doi.org/10.1016/j.irbm.2014.02.009. DOI 10.1016/j.irbm.2014.02.009
- Cho SH et al. (2009) Evaluation of urinary nucleosides in breast cancer patients before and after tumor removal. Clin Biochem. PMID 19186175
- Nakano K et al. (1993) Urinary excretion of modified nucleosides as biological marker of RNA turnover in patients with cancer and AIDS. Clin Chim Acta. PMID 7508341
- Frickenschmidt A et al. (2008) Metabonomics in cancer diagnosis: mass spectrometry-based profiling of urinary nucleosides from breast cancer patients. Biomarkers. PMID 18484357